MNXR200165: reaction in the MetaNetX namespace

Reaction: diphosphate + 4,5-dihydroxycyclohexene-1-carboxyl-[FkbB polyketide synthase] + AMP = (4R,5R)-4,5-dihydroxycyclohex-1-ene-1-carboxylate + FkbB polyketide synthase + ATP
Mass and charge balanced.
EC numbers: 6.2.1

The same reaction in each source database:
- MetaCyc RXN-23622: FkbB polyketide synthase + (4R,5R)-4,5-dihydroxycyclohex-1-ene-1-carboxylate + ATP => 4,5-dihydroxycyclohexene-1-carboxyl-[FkbB polyketide synthase] + AMP + diphosphate
